One subsystem of iCN718, a genome-scale metabolic model of Acinetobacter baumannii AYE: 1 reaction and 8 genes.

reaction | equation | compartment | EC | gene rule | PMID
OCTACP | Acetyl-ACP + 8 Malonyl-[acyl-carrier protein] + 16 Nicotinamide adenine dinucleotide phosphate - reduced => 8 Acyl carrier protein + 8 CO2 + 16 Nicotinamide adenine dinucleotide phosphate + Octanoyl acyl carrier protein | cytosol | - | ABAYE_RS07935 or ABAYE_RS08850 or ABAYE_RS11380 or (ABAYE_RS14915 and ABAYE_RS16180 and ABAYE_RS14690 and ABAYE_RS12850 and ABAYE_RS08270) | -

Genes: ABAYE_RS07935, ABAYE_RS08850, ABAYE_RS11380, ABAYE_RS14915, ABAYE_RS16180, ABAYE_RS14690, ABAYE_RS12850, ABAYE_RS08270

Subsystem: Fatty acid biosynthesis      (octadecanoic acid; c18:0)